A KEGG ortholog group

[Functional classification]
KEGG Orthology (KO) > Brite Hierarchies > Protein families: signaling and cellular processes > Lectins
Lectins > S-type lectins (Galectins)

The ortholog described above: galectin-9
KEGG ortholog K10093
Symbol: LGALS9

[Genes in model organisms]
Homo sapiens (human): 124907928, LGALS9B, LGALS9, LGALS9C
Mus musculus (house mouse): Lgals9
Rattus norvegicus (rat): Lgals9
Danio rerio (zebrafish): lgals9l5, lgals9l6, lgals9l3, lgals9l1, lgals9l4

[References]
Zhu C et al. The Tim-3 ligand galectin-9 negatively regulates T helper type 1 immunity. Nat Immunol 6:1245-52 (2005) doi:10.1038/ni1271
